Published model iRS1563: Galactose metabolism
Organism: Zea mays
17 reactions and 57 genes.
The model file names no subsystems; reactions are grouped by the subsystem or pathway that their identifiers have in BiGG, VMH, KEGG or MetaCyc, so a group may be only a fragment of its pathway.

1. UDP-glucose 4-epimerase (R00291_c)
   UDP-glucose ⇌ UDP-D-galactose  (cytoplasm)
   Genes: LOC100501486 [GRMZM2G085747]

2. UTP:alpha-D-galactose-1-phosphate uridylyltransferase (R00502_c)
   UTP + H+ + alpha-D-Galactose 1-phosphate ⇌ Diphosphate + UDP-D-galactose  (cytoplasm)
   Genes: (LOC100217128 [GRMZM2G033515] or LOC100217128 [GRMZM2G033515]) or (LOC100217128 [GRMZM2G033515] or LOC100274592 [GRMZM2G432128] or LOC100217128 [GRMZM2G033515] or LOC100274592 [GRMZM2G432128])

3. Raffinose galactohydrolase (R01103_c)
   H2O + Raffinose → Sucrose + D-Galactose  (cytoplasm)
   Genes: (LOC100501810 [GRMZM2G062151] or AC209987.4_FG002 [AC209987_DOT_4_FG002] or LOC103635008 [GRMZM2G075161] or LOC100194166 [GRMZM2G159353] or LOC100194166 [GRMZM2G159353] or LOC103636404 [GRMZM2G470442] or LOC103635008 [GRMZM2G075161] or LOC100384722 [GRMZM2G143235] or LOC100194166 [GRMZM2G159353] or LOC100194166 [GRMZM2G159353] or LOC100194166 [GRMZM2G159353] or LOC100194166 [GRMZM2G159353] or LOC100194166 [GRMZM2G159353] or LOC100194166 [GRMZM2G159353] or LOC100194166 [GRMZM2G159353] or LOC100194166 [GRMZM2G159353] or LOC100194166 [GRMZM2G159353] or LOC100194166 [GRMZM2G159353] or LOC100194166 [GRMZM2G159353] or LOC100194166 [GRMZM2G159353] or LOC100194166 [GRMZM2G159353] or LOC100194166 [GRMZM2G159353] or LOC100194166 [GRMZM2G159353] or LOC100193331 [GRMZM2G103773] or LOC100194166 [GRMZM2G159353] or LOC100281654 [GRMZM2G140915] or LOC100194166 [GRMZM2G159353] or LOC100194166 [GRMZM2G159353] or LOC100194166 [GRMZM2G159353] or GRMZM2G058925 or LOC100280087 [GRMZM2G015542] or LOC103635008 [GRMZM2G075161] or LOC103638801 [GRMZM2G013956] or LOC103638801 [GRMZM2G013956] or LOC103632819 [GRMZM2G431288] or GRMZM2G013357 or GRMZM2G013357 or GRMZM2G013357 or GRMZM2G013357 or GRMZM2G013357 or GRMZM2G013357 or GRMZM2G013357 or GRMZM2G013357 or GRMZM2G013357 or LOC100193602 [GRMZM2G057086] or LOC100193602 [GRMZM2G057086] or LOC100272666 [GRMZM2G012391] or LOC100126887 [GRMZM2G167986] or LOC100501739 [GRMZM2G013082] or LOC103635008 [GRMZM2G075161] or LOC103635008 [GRMZM2G075161] or LOC100194166 [GRMZM2G159353] or LOC100194166 [GRMZM2G159353] or LOC100194166 [GRMZM2G159353] or LOC100194166 [GRMZM2G159353] or GRMZM2G013357 or LOC100193331 [GRMZM2G103773] or LOC103635008 [GRMZM2G075161] or LOC100273063 [GRMZM2G070109] or GRMZM2G013357 or LOC100194166 [GRMZM2G159353] or LOC100273463 [GRMZM2G350020]) or AC205536.3_FG003 [AC205536_DOT_3_FG003] or LOC100191305 [GRMZM2G004161] or LOC103646156 [GRMZM2G078373] or AC210173.4_FG005 [AC210173_DOT_4_FG005] or LOC100384722 [GRMZM2G143235] or LOC100193331 [GRMZM2G103773] or GRMZM2G012966

4. sucrose glucohydrolase (R00801_c)
   H2O + Sucrose → D-Glucose + D-Fructose  (cytoplasm)
   Genes: LOC100283069 [GRMZM2G062420]

5. ATP:D-galactose 1-phosphotransferase (R01092_c)
   ATP + D-Galactose ⇌ ADP + 2 H+ + alpha-D-Galactose 1-phosphate  (cytoplasm)

6. Galactosylglycerol galactohydrolase (R01104_c)
   H2O + 3-beta-D-Galactosyl-sn-glycerol ⇌ Glycerol + D-Galactose  (cytoplasm)
   Genes: LOC541874 [GRMZM2G117240]

7. 3-O-alpha-D-Galactosyl-1D-myo-inositol galactohydrolase; 1-alpha-D-Galactosyl-myo-inositol galactohydrolase (R01194_c)
   H2O + alpha-D-Galactosyl-(1->3)-1D-myo-inositol ⇌ D-Galactose + myo-Inositol  (cytoplasm)

8. Epimelibiose galactohydrolase (R01329_c)
   H2O + Epimelibiose ⇌ D-Galactose + D-Mannose  (cytoplasm)
   Genes: LOC100384028 [GRMZM2G055331]

9. Melibiitol galactohydrolase (R02926_c)
   H2O + Melibiitol ⇌ D-Galactose + D-Sorbitol  (cytoplasm)
   Genes: GRMZM2G170336 and LOC103639352 [GRMZM2G017678] and GRMZM2G163610 and AC212361.3_FG010 [AC212361_DOT_3_FG010] and AC206185.3_FG002 [AC206185_DOT_3_FG002] and AC212667.3_FG005 [AC212667_DOT_3_FG005]

10. a-galactosidase (stachyose) (R06152_c)
   H2O + Stachyose ⇌ D-Galactose + Raffinose  (cytoplasm)

11. Lactose galactohydrolase (R01678_p)
   H2O + Lactose ⇌ D-Galactose + alpha-D-Glucose  (plastid)
   Genes: LOC542712 [GRMZM2G062396]

12. Raffinose fructohydrolase (R02410_c)
   H2O + Raffinose → D-Fructose + Melibiose  (cytoplasm)
   Genes: GRMZM2G034278 or GRMZM2G034278

13. melibiose galactohydrolase (R01101_c)
   H2O + Melibiose → D-Glucose + D-Galactose  (cytoplasm)
   Genes: LOC100383462 [GRMZM2G047968] and LOC100194161 [GRMZM2G120517] and LOC100283135 [GRMZM2G006791] and LOC103639279 [GRMZM2G054300] and GRMZM2G093346 and LOC103647558 [GRMZM2G150356] and LOC100285887 [GRMZM2G137839] and LOC100193965 [GRMZM2G460406] and LOC103643121 [GRMZM2G081160] and LOC100193740 [GRMZM2G014397] and GRMZM2G332922 and LOC100282326 [GRMZM2G004211] and LOC100194161 [GRMZM2G120517]

14. 1-alpha-D-Galactosyl-myo-inositol:raffinose galactosyltransferase (R03418_c)
   Raffinose + alpha-D-Galactosyl-(1->3)-1D-myo-inositol → myo-Inositol + Stachyose  (cytoplasm)
   Genes: LOC100273566 [GRMZM2G024482]

15. Stachyose fructohydrolase (R03635_c)
   H2O + Stachyose → D-Fructose + D-Gal alpha 1->6D-Gal alpha 1->6D-Glucose  (cytoplasm)
   Genes: (LOC100191513 [GRMZM2G088689] and LOC100273293 [GRMZM2G037614] and LOC100273293 [GRMZM2G037614] and LOC100191513 [GRMZM2G088689]) or LOC100191513 [GRMZM2G088689]

16. rxn03838 (R05549_c)
   H2O + D-Gal alpha 1->6D-Gal alpha 1->6D-Glucose → D-Galactose + Melibiose  (cytoplasm)
   Genes: LOC100283443 [GRMZM2G449033] or LOC100382372 [GRMZM2G052630] or LOC100502333 [GRMZM2G001297]

17. Protein-N(pai)-phosphohistidine:sugar N(pai)-phosphotransferase (R04393_c)
   Lactose + Protein N(pi)-phospho-L-histidine ⇌ Protein histidine + Lactose 6-phosphate  (cytoplasm)
   Genes: LOC103647610 [GRMZM2G034471]

Genes: LOC100501486, LOC100217128, LOC100274592, LOC100283069, LOC100383462, LOC100194161, LOC100283135, LOC103639279, GRMZM2G093346, LOC103647558, LOC100285887, LOC100193965, LOC103643121, LOC100193740, GRMZM2G332922, LOC100282326, LOC100501810, AC209987.4_FG002, LOC103635008, LOC100194166, LOC103636404, LOC100384722, LOC100193331, LOC100281654, GRMZM2G058925, LOC100280087, LOC103638801, LOC103632819, GRMZM2G013357, LOC100193602, LOC100272666, LOC100126887, LOC100501739, LOC100273063, LOC100273463, AC205536.3_FG003, LOC100191305, LOC103646156, AC210173.4_FG005, GRMZM2G012966, LOC541874, LOC100384028, LOC542712, GRMZM2G034278, GRMZM2G170336, LOC103639352, GRMZM2G163610, AC212361.3_FG010, AC206185.3_FG002, AC212667.3_FG005, LOC100273566, LOC100191513, LOC100273293, LOC103647610, LOC100283443, LOC100382372, LOC100502333